Organism: Saccharomyces cerevisiae S288C
Source: Gene Ontology annotations (SGD)

Activated targets (1):
- MPH1 (S000001441), 3'-5' DNA helicase: target of enzyme activator activity, direct assay, PMID 26966248

Protein: MTE1
Regulator gene: S000003274, Mte1p
